Organism: Homo sapiens
Source: UniProt tissue, tissue

Members (35):
ACAN, ADAM10, ADAMTS3, ADAMTS7, ALX1, BHLHE40, BMP3, CILP, CLEC3A, CNMD, COL11A1, COL22A1, CRTAC1, CSAG1, DDR2, DYNC2LI1, EPYC, FEM1C, FGF19, GPATCH3, HTRA1, IL17RC, KIF22, LOXL4, LRRC70, NKX3-2, OPTC, PAPSS1, PAPSS2, PCOLCE2, PHOSPHO1, PRG4, SNORC, SOST, UNC5B

Category: Cartilage